Organism: Staphylococcus aureus (strain USA300)

Member: Pyridoxal 5'-phosphate synthase subunit PdxS, gene pdxS (SAUSA300_0504), UniProt Q2FJC1, EC 4.3.3.6
  aldehydo-D-ribose 5-phosphate + D-glyceraldehyde 3-phosphate + L-glutamine = pyridoxal 5'-phosphate + L-glutamate + phosphate + 3 H2O + H(+) [RHEA:31507]
  Evidence for the pathway: by sequence model
Member: Pyridoxal 5'-phosphate synthase subunit PdxT, gene pdxT (SAUSA300_0505), UniProt Q2FJC0, EC 4.3.3.6, 3.5.1.2
  aldehydo-D-ribose 5-phosphate + D-glyceraldehyde 3-phosphate + L-glutamine = pyridoxal 5'-phosphate + L-glutamate + phosphate + 3 H2O + H(+) [RHEA:31507]
  L-glutamine + H2O = L-glutamate + NH4(+) [RHEA:15889]
  Function: Catalyzes the hydrolysis of glutamine to glutamate and ammonia as part of the biosynthesis of pyridoxal 5'-phosphate. The resulting ammonia molecule is channeled to the active site of PdxS.
  Evidence for the pathway: by sequence model

Pathway: pyridoxal 5'-phosphate biosynthesis (cofactor biosynthesis) in Staphylococcus aureus (strain USA300).
